iECIAI1_1343: Phenylalanine metabolism
Organism: Escherichia coli IAI1
1 reaction and 5 genes.
The model file names no subsystems; reactions are grouped by the subsystem or pathway that their identifiers have in BiGG, VMH, KEGG or MetaCyc, so a group may be only a fragment of its pathway.

1. Phenylacetyl-CoA oxygenase/reductase
   Hydrogen + O2 + Phenylacetyl-CoA => 1,2-Dihydroxy-1,2-dihydrophenylacetyl-CoA  (cytosol)
   Genes: paaC and paaJ and paaB and paaD and paaA

Genes: paaC, paaJ, paaB, paaD, paaA